NTF3
Type: protein
Organism: Homo sapiens
Identifier: P20783
Protein name: Neurotrophin-3

Curated causal relations that act on it:
OPTN (Optineurin) increases the expression of NTF3 by transcriptional regulation (indirect).
  Evidence (PMID 22194658; Mus musculus; same result in PC12 cell): SiRNA effectively downregulated optineurin expression in RGC-5 and PC12 stable transfected cells. Optineurin siRNA significantly inhibited cell growth and increased apoptosis in RGC-5 and PC12 cells. Microarray analysis identified 112 differentially expressed genes in optineurin siRNA transfected RGC-5 cells. Quantitative real-time PCR and western blot confirmed that the expression of brain-derived neurotrophic factor (Bdnf), neurotrophin-3(Ntf3), synaptosomal-associated protein 25(Snap25), and neurofilament, light polypeptide(Nefl) was significantly downregulated in RGC-5 and PC12 cells transfected with optineurin siRNA.

hsa-miR-21-5p (microRNA) destabilizes NTF3 by post transcriptional regulation.
  Evidence (PMID 39828780; Homo sapiens, CaSki cell): The dual luciferase reporter assay confirmed that NTF3 is a direct target of miR-21.